Illustration of glucose metabolism metabolized in a tumoral cell
Glucose and antidiabetic therapy in temozolomide resistance in glioblastoma. Emir Begagić, et al. World J Clin Oncol. 2025 Aug 24;16(8). PMC12400205, F2

Illustration of glucose metabolism metabolized in a tumoral cell. The Warburg effect, also known as aerobic glycolysis, marks the process of glucose conversion to pyruvate and then to lactate, despite cancer cells having a fully functional respiratory chain. In addition to increasing the amount of lactate and protons secreted into the extracellular space, an enhanced glycolytic pathway also makes glycolysis intermediates more readily available. This enables the increased flow of substrates to the one-carbon cycle and pentose phosphate pathway, which supports lipid and nucleotide synthesis and preserves redox homeostasis. 1,3-biPG: 1,3-biphosphoglycerate; 2-PG: 2-phosphoglicerate; 3-PG: 3-phosphoglicerate; ADP: Adenosine diphosphate; aKG: Alpha-ketoglutarate; ALDO: Aldolase; ATP: Adenosine triphosphate; DHAP: Dihydroxyacetone phosphate; ENO: Enolase; FAD+: Flavin adenine dinucleotide; G6PD: Glucose-6-phosphate dehydrogenase; GA3P: Glyceraldehyde 3-phosphate; GAPDH: Glyceraldehyde 3-phosphate; GDP: Guanosine diphosphate; GLUT1: Glucose transporter 1; GSH: Glutathione; GTP: Guanosine triphosphate; HCy: Homocysteine; HK: Hexokinase, LDH: Lactate dehydrogenase; MCT4: Monocarboxylate transporter 4; Met: Methionine; NAD+: Nicotinamide adenine dinucleotide; NADP: Nicotinamide adenine dinucleotide phosphate; OAA: Oxaloacetic acid; PEP: Phosphoenolpyruvate; PFK: Phosphofructokinase; PGAM: Phosphoglycerate mutase; PGI: Phosphoglucoisomerase; PGK: Phosphoglycerate kinase; PK: Pyruvate kinase; SucCoa: Succinyl-coA; THF: Tetrahydrofolate. This figure was created by BioRender.com (Supplementary material)
